A biochemical reaction

Equation
Acyl-[acyl-carrier protein] + NADP+ <=> trans-2,3-Dehydroacyl-[acyl-carrier protein] + NADPH + H+

Compounds
- NADPH (C00005, C21H30N7O17P3)
- NADP+ (C00006, C21H29N7O17P3)
- H+ (C00080, H)
- Acyl-[acyl-carrier protein] (C00173, C3H4OSR2)
- trans-2,3-Dehydroacyl-[acyl-carrier protein] (C00693, C3H2OSR2)

Substrate-product pairs
- NADPH / NADP+ (RC00001)
- Acyl-[acyl-carrier protein] / trans-2,3-Dehydroacyl-[acyl-carrier protein] (RC00120)

Pathways
- Fatty acid biosynthesis (map00061)
- Metabolic pathways (map01100)

The reaction described above: acyl-[acyl-carrier protein]:NADP+ oxidoreductase
KEGG reaction R01404

Enzymes
- enoyl-[acyl-carrier-protein] reductase (NADPH, Si-specific) (EC 1.3.1.10)
- enoyl-[acyl-carrier-protein] reductase (NADPH) (EC 1.3.1.104)
- enoyl-[acyl-carrier-protein] reductase (NADPH, Re-specific) (EC 1.3.1.39)
- (EC 1.3.1.-)

Orthologs
- enoyl-[acyl-carrier protein] reductase I (fabI, K00208): Arabidopsis MOD1; E. coli fabI
- fatty acid synthase, animal type (FASN, K00665): human FASN
- fatty acid synthase subunit beta, fungi type (FAS1, K00668): budding yeast FAS1
- mitochondrial enoyl-[acyl-carrier protein] reductase / trans-2-enoyl-CoA reductase (MECR, NRBF1, K07512): human MECR; budding yeast ETR1; Arabidopsis AT3G45770
- enoyl-[acyl-carrier protein] reductase III (fabL, K10780)

Cross-references
- RHEA: 22567
